N-(6-Chloro-7-methoxy-9H-pyrido[3,4-b]indol-8-yl)-2-methylnicotinamide
Type: chemical
Organism: Homo sapiens
Identifier: CID:9929127

Targets:
N-(6-Chloro-7-methoxy-9H-pyrido[3,4-b]indol-8-yl)-2-methylnicotinamide (chemical) down-regulates the activity of IKBKB by chemical inhibition. PMID 22037378